JP5 jet fuel
Sus scrofa, Comparative Toxicogenomics Database, MeSH C029662

JP5 jet fuel results in increased secretion of protein:
- CXCL8, TNF (PMID 11246174)

JP5 jet fuel results in decreased secretion of protein:
- CXCL8 (PMID 11246174)

JP5 jet fuel results in increased expression of mRNA:
- CXCL8 (PMID 11246174)
